11,12-epoxy-5,8,14-eicosatrienoic acid
organism not stated, Comparative Toxicogenomics Database, MeSH C046783

Interactions in context:
- [CYP2C8 protein modified form co-treated with FDX1 protein co-treated with FDXR protein] results in increased abundance of 11,12-epoxy-5,8,14-eicosatrienoic acid (PMID 25160618)
